# Fur regulon

Organism: Alteromonas macleodii 'Deep ecotype'
Source: RegPrecise 3
Regulator type: Transcription factor
Regulation mode: repressor (activator)
Size: 14 genes in 10 operons
Method: comparative genomics reconstruction; positions are relative to the first gene's start codon

Regulated operons:
- MADE_00161-fbpA-fbpB-fbpC. Site: TAATGATAATAAGTATCATTT at 5 (score 5.7). Genes: MADE_00161: putative orphan protein; fbpA (MADE_00162): Ferric iron ABC transporter, iron-binding protein; fbpB (MADE_00163): Ferric iron ABC transporter, permease protein; fbpC (MADE_00164): Ferric iron ABC transporter, ATP-binding protein.
- fhuE. Site: AAATAGCAATAATTATCATTT at -102 (score 5.5). Genes: fhuE (MADE_00133): TonB-dependent siderophore receptor.
- COG4771. Sites: AAACGCAAATCATTATCATTT at -39 (score 5.6); AAATCATTATCATTTGCATTA at -33 (score 4.8). Genes: COG4771 (MADE_01534): Outer membrane receptor for ferrienterochelin, TonB-dependent.
- MADE_01602-fumC. Site: AAATGCTAATGGTTATCATTT at -8 (score 6). Genes: MADE_01602: hypothetical protein; fumC (MADE_01603): Fumarate hydratase class II (EC 4.2.1.2).
- COG3205. Site: AATTGATAATAATTCTCATTA at -65 (score 6.1). Genes: COG3205 (MADE_02392): membrane protein.
- Patl_0871. Site: TAATGAGAATCATTAACAAAT at -53 (score 5.1). Genes: Patl_0871 (MADE_03816): Siderophore-interacting protein.
- ahpCB. Site: AAATGATAATAATTGCTATTC at -251 (score 5.1). Genes: ahpCB (MADE_02743): Alkyl hydroperoxide reductase protein C (EC 1.6.4.-).
- MADE_02662. Site: AAATAACAACTATTATTATTT at -117 (score 5.5). Genes: MADE_02662: putative TonB-dependent receptor.
- bfd. Site: GAATAGCAATTATTATCATTT at -57 (score 5.1). Genes: bfd (MADE_02744): Bacterioferritin-associated ferredoxin.
- Patl_1817. Site: AAGTATAAATTATTTTTATTT at -72 (score 4.8). Genes: Patl_1817 (MADE_02492): Uncharacterized protein conserved in bacteria.

Biological process: Iron homeostasis
Effector: Iron ion, (Fe2+)
Regulator family: FUR
Regulator locus tag: MADE_01084
Regulog: Fur - Alteromonadales
